# accessory cholera enterotoxin
KEGG ortholog K10952
Symbol: ace

[Pathways]
- Vibrio cholerae infection (map05110)

[Modules]
- Vibrio cholerae pathogenicity signature, cholera toxins (M00850)

[Functional classification]
- KEGG Orthology (KO) > Brite Hierarchies > Protein families: signaling and cellular processes > Bacterial toxins
- Bacterial toxins > Type II toxins: Membrane damaging toxins > Pore-forming toxins, Other

[References]
- Trucksis M et al. Accessory cholera enterotoxin (Ace), the third toxin of a Vibrio cholerae virulence cassette. Proc Natl Acad Sci U S A 90:5267-71 (1993) PMID:8389476
